2-chloro-5-nitrobenzanilide (part 2 of 2)
Homo sapiens, Comparative Toxicogenomics Database, MeSH C457499

- [tris(2,3-dibromopropyl)isocyanurate co-treated with 2-chloro-5-nitrobenzanilide] results in increased expression of PPARG protein (PMID 36972168)
- 2-chloro-5-nitrobenzanilide inhibits the reaction [Troglitazone results in increased expression of PRODH mRNA] (PMID 16303758)
- 2-chloro-5-nitrobenzanilide inhibits the reaction [3-oxo-29-noroleana-1,9(11),12-trien-2,20-dicarbonitrile results in increased expression of PTEN protein] (PMID 28834734)
- 2-chloro-5-nitrobenzanilide inhibits the reaction [Diethylhexyl Phthalate results in increased expression of PTEN protein] (PMID 31163220)
- 2-chloro-5-nitrobenzanilide inhibits the reaction [Rosiglitazone results in increased expression of PTEN mRNA] (PMID 17506947)
- 2-chloro-5-nitrobenzanilide inhibits the reaction [Rosiglitazone results in increased expression of PTEN protein] (PMID 17506947)
- 2-chloro-5-nitrobenzanilide inhibits the reaction [ciglitazone results in increased expression of PTGS2 mRNA] (PMID 16417216)
- 2-chloro-5-nitrobenzanilide inhibits the reaction [ciglitazone results in increased expression of PTGS2 protein] (PMID 16417216)
- 2-chloro-5-nitrobenzanilide inhibits the reaction [Rosiglitazone inhibits the reaction [Glucose results in decreased expression of PTGS2 protein]] (PMID 21333731)
- 2-chloro-5-nitrobenzanilide inhibits the reaction [Rosiglitazone inhibits the reaction [VEGFA protein results in increased expression of PTGS2 protein]] (PMID 20032081)
- 2-chloro-5-nitrobenzanilide inhibits the reaction [tert-Butylhydroperoxide results in increased expression of PTGS2 mRNA] (PMID 16417216)
- 2-chloro-5-nitrobenzanilide inhibits the reaction [bisphenol A results in decreased expression of and results in decreased secretion of RARRES2 protein] (PMID 29653259)
- 2-chloro-5-nitrobenzanilide inhibits the reaction [tetrabromobisphenol A results in decreased expression of and results in decreased secretion of RARRES2 protein] (PMID 29653259)
- 2-chloro-5-nitrobenzanilide inhibits the reaction [tetrachlorodian results in decreased expression of and results in decreased secretion of RARRES2 protein] (PMID 29653259)
- 2-chloro-5-nitrobenzanilide inhibits the reaction [Diethylhexyl Phthalate results in decreased expression of SLC2A4 protein] (PMID 28025108)
- 2-chloro-5-nitrobenzanilide inhibits the reaction [15-deoxyprostaglandin J2 results in decreased expression of SOD2 mRNA] (PMID 23964924)
- 2-chloro-5-nitrobenzanilide inhibits the reaction [15-deoxyprostaglandin J2 results in decreased expression of SOD2 protein] (PMID 23964924)
- 2-chloro-5-nitrobenzanilide inhibits the reaction [Rosiglitazone results in decreased expression of SOD2 mRNA] (PMID 23964924)
- 2-chloro-5-nitrobenzanilide inhibits the reaction [Rosiglitazone results in decreased expression of SOD2 protein] (PMID 23964924)
- 2-chloro-5-nitrobenzanilide inhibits the reaction [Troglitazone results in decreased expression of SOD2 mRNA] (PMID 23964924)
- 2-chloro-5-nitrobenzanilide inhibits the reaction [Troglitazone results in decreased expression of SOD2 protein] (PMID 23964924)
- [tris(2,3-dibromopropyl)isocyanurate co-treated with 2-chloro-5-nitrobenzanilide] results in increased expression of SQSTM1 protein (PMID 36972168)
- 2-chloro-5-nitrobenzanilide inhibits the reaction [bisphenol A results in increased expression of STAR mRNA] (PMID 31075703)
- 2-chloro-5-nitrobenzanilide inhibits the reaction [mono-(2-ethylhexyl)phthalate results in increased expression of TIMP1 protein] (PMID 28416457)
- 2-chloro-5-nitrobenzanilide inhibits the reaction [Telmisartan affects the localization of TJP1 protein] (PMID 19252288)
- 2-chloro-5-nitrobenzanilide inhibits the reaction [Telmisartan results in decreased expression of TJP1 mRNA] (PMID 19252288)
- 2-chloro-5-nitrobenzanilide inhibits the reaction [Telmisartan results in decreased expression of TJP1 protein] (PMID 19252288)
- 2-chloro-5-nitrobenzanilide inhibits the reaction [Rosiglitazone results in decreased secretion of TNF protein] (PMID 22321707)
- monascin inhibits the reaction [[Ovalbumin co-treated with 2-chloro-5-nitrobenzanilide] results in increased expression of TNF protein] (PMID 22381257)
- [Ovalbumin co-treated with 2-chloro-5-nitrobenzanilide] results in increased expression of TNF protein (PMID 22381257)
- 2-chloro-5-nitrobenzanilide inhibits the reaction [Troglitazone results in increased expression of VEGFA protein] (PMID 15705899)

Effects on cell and tissue processes:
- 2-chloro-5-nitrobenzanilide inhibits the reaction [triphenyl phosphate results in increased aldosterone secretion], in Placenta, Trophoblasts, Cell Line, Tumor, Extracellular Fluid (PMID 38450882)
- 2-chloro-5-nitrobenzanilide inhibits the reaction [15-deoxyprostaglandin J2 results in increased apoptotic DNA fragmentation], in Lung, Cell Line, Tumor (PMID 23220503)
- 2-chloro-5-nitrobenzanilide inhibits the reaction [15-deoxyprostaglandin J2 results in increased apoptotic DNA fragmentation], in Lung, Tumor Cells, Cultured (PMID 23220503)
- 2-chloro-5-nitrobenzanilide inhibits the reaction [Cannabidiol results in increased apoptotic DNA fragmentation], in Lung, Tumor Cells, Cultured (PMID 23220503)
- 2-chloro-5-nitrobenzanilide inhibits the reaction [Cannabidiol results in increased apoptotic DNA fragmentation], in Lung, Cell Line, Tumor (PMID 23220503)
- 2-chloro-5-nitrobenzanilide inhibits the reaction [Lovastatin analog results in increased apoptotic DNA fragmentation], in A549 Cells (PMID 26863638)
- 2-chloro-5-nitrobenzanilide inhibits the reaction [Lovastatin analog results in increased apoptotic DNA fragmentation], in Lung, Cell Line, Tumor (PMID 26863638)
- 2-chloro-5-nitrobenzanilide inhibits the reaction [Prostaglandin D2 results in increased apoptotic DNA fragmentation], in Lung, Cell Line, Tumor (PMID 23220503)
- 2-chloro-5-nitrobenzanilide inhibits the reaction [Prostaglandin D2 results in increased apoptotic DNA fragmentation], in Lung, Tumor Cells, Cultured (PMID 23220503)
- 2-chloro-5-nitrobenzanilide inhibits the reaction [15-deoxy-delta(12,14)-prostaglandin J2 results in decreased apoptotic process], in Stomach, Epithelial Cells, Cell Line (PMID 11397815)
- 2-chloro-5-nitrobenzanilide inhibits the reaction [3-methylquercetin results in increased apoptotic process], in Stomach, Cell Line, Tumor (PMID 22992727)
- 2-chloro-5-nitrobenzanilide inhibits the reaction [3-oxo-29-noroleana-1,9(11),12-trien-2,20-dicarbonitrile results in increased apoptotic process], in Liver, Cell Line, Tumor (PMID 28834734)
- 2-chloro-5-nitrobenzanilide inhibits the reaction [Celecoxib results in increased apoptotic process], in Lung, Cell Line, Tumor (PMID 23943857)
- 2-chloro-5-nitrobenzanilide inhibits the reaction [Celecoxib results in increased apoptotic process], in Lung, Tumor Cells, Cultured (PMID 23943857)
- 2-chloro-5-nitrobenzanilide inhibits the reaction [ciglitazone results in increased apoptotic process], in Neuroglia, Cell Line, Tumor (PMID 17940898)
- 2-chloro-5-nitrobenzanilide inhibits the reaction [Rosiglitazone promotes the reaction [Fluorouracil results in increased apoptotic process]], in HT29 Cells (PMID 17461445)
- 2-chloro-5-nitrobenzanilide inhibits the reaction [Rosiglitazone results in decreased apoptotic process], in Stomach, Epithelial Cells, Cell Line (PMID 11397815)
- 2-chloro-5-nitrobenzanilide inhibits the reaction [8-bromo-7-methoxychrysin results in increased cell death], in Hep G2 Cells (PMID 20632440)
- 2-chloro-5-nitrobenzanilide results in decreased cell differentiation involved in embryonic placenta development, in Placenta, Trophoblasts, Cells, Cultured (PMID 30810372)
- 2-chloro-5-nitrobenzanilide inhibits the reaction [15-deoxy-delta(12,14)-prostaglandin J2 results in decreased cell population proliferation], in Neuroglia, Cell Line, Tumor (PMID 15254749)
- 2-chloro-5-nitrobenzanilide inhibits the reaction [15-deoxyprostaglandin J2 results in decreased cell population proliferation], in Lung, Tumor Cells, Cultured (PMID 23220503)
- 2-chloro-5-nitrobenzanilide inhibits the reaction [Cannabidiol results in decreased cell population proliferation], in Lung, Tumor Cells, Cultured (PMID 23220503)
- 2-chloro-5-nitrobenzanilide inhibits the reaction [Cannabidiol results in decreased cell population proliferation], in Lung, Cell Line, Tumor (PMID 23220503)
- 2-chloro-5-nitrobenzanilide inhibits the reaction [Rosiglitazone inhibits the reaction [Chlorpyrifos results in decreased cell population proliferation]], in Brain, Cell Line, Tumor (PMID 24793810)
- 2-chloro-5-nitrobenzanilide inhibits the reaction [Rosiglitazone results in decreased cell population proliferation], in Adrenal Cortex, Cell Line, Tumor (PMID 21376716)
- 2-chloro-5-nitrobenzanilide inhibits the reaction [Rosiglitazone results in decreased cell population proliferation], in Neuroglia, Cell Line, Tumor (PMID 15254749)
- 2-chloro-5-nitrobenzanilide inhibits the reaction [Rosiglitazone results in decreased cell population proliferation], in Kidney, Epithelial Cells, Cell Line (PMID 20210794)
- 2-chloro-5-nitrobenzanilide promotes the reaction [N-(2-cyclohexyloxy-4-nitrophenyl)methanesulfonamide inhibits the reaction [Cannabidiol results in decreased cell population proliferation]], in Lung, Tumor Cells, Cultured (PMID 23220503)
- 2-chloro-5-nitrobenzanilide promotes the reaction [N-(2-cyclohexyloxy-4-nitrophenyl)methanesulfonamide inhibits the reaction [Cannabidiol results in decreased cell population proliferation]], in Lung, Cell Line, Tumor (PMID 23220503)
- 2-chloro-5-nitrobenzanilide results in decreased cell population proliferation, in Lung, Cell Line, Tumor (PMID 23220503)
- N-(2-cyclohexyloxy-4-nitrophenyl)methanesulfonamide promotes the reaction [2-chloro-5-nitrobenzanilide inhibits the reaction [Cannabidiol results in decreased cell population proliferation]], in Lung, Tumor Cells, Cultured (PMID 23220503)
- N-(2-cyclohexyloxy-4-nitrophenyl)methanesulfonamide promotes the reaction [2-chloro-5-nitrobenzanilide inhibits the reaction [Cannabidiol results in decreased cell population proliferation]], in Lung, Cell Line, Tumor (PMID 23220503)
- 2-chloro-5-nitrobenzanilide inhibits the reaction [Rosiglitazone results in increased cellular respiration], in Neurons, Cell Line, Tumor (PMID 24374061)
- 2-chloro-5-nitrobenzanilide inhibits the reaction [triphenyl phosphate results in increased estrogen secretion], in Placenta, Trophoblasts, Cell Line, Tumor (PMID 38450882)
- 2-chloro-5-nitrobenzanilide inhibits the reaction [triphenyl phosphate results in increased estrogen secretion], in Placenta, Trophoblasts, Cell Line, Tumor, Extracellular Fluid (PMID 38450882)
- 2-chloro-5-nitrobenzanilide inhibits the reaction [[1-Methyl-3-isobutylxanthine co-treated with Dexamethasone co-treated with INS protein] results in increased fat cell differentiation], in 3T3-L1 Cells (PMID 28528971)
- 4'-methoxychalcone analog inhibits the reaction [2-chloro-5-nitrobenzanilide inhibits the reaction [[1-Methyl-3-isobutylxanthine co-treated with Dexamethasone co-treated with INS protein] results in increased fat cell differentiation]], in 3T3-L1 Cells (PMID 28528971)
- Rosiglitazone inhibits the reaction [2-chloro-5-nitrobenzanilide inhibits the reaction [[1-Methyl-3-isobutylxanthine co-treated with Dexamethasone co-treated with INS protein] results in increased fat cell differentiation]], in 3T3-L1 Cells (PMID 28528971)
- 2-chloro-5-nitrobenzanilide inhibits the reaction [triphenyl phosphate results in increased glucocorticoid secretion], in Placenta, Trophoblasts, Cell Line, Tumor, Extracellular Fluid (PMID 38450882)
- 2-chloro-5-nitrobenzanilide inhibits the reaction [Diethylhexyl Phthalate results in decreased glucose import], in Hepatocytes, Cell Line (PMID 28025108)
- 2-chloro-5-nitrobenzanilide inhibits the reaction [Diethylhexyl Phthalate results in increased lipid catabolic process], in Hepatocytes, Cell Line (PMID 28025108)
- 2-chloro-5-nitrobenzanilide inhibits the reaction [[1-Methyl-3-isobutylxanthine co-treated with INS protein co-treated with Troglitazone] results in increased lipid droplet formation], in 3T3-L1 Cells (PMID 28437481)
- 2-chloro-5-nitrobenzanilide inhibits the reaction [Nanotubes, Carbon results in increased lipid droplet formation], in THP-1 Cells (PMID 32649966)
- 2-chloro-5-nitrobenzanilide inhibits the reaction [triphenyl phosphate results in increased lipid droplet formation], in Placenta, Trophoblasts, Cell Line, Tumor (PMID 38450882)
- 2-chloro-5-nitrobenzanilide promotes the reaction [[1-Methyl-3-isobutylxanthine co-treated with INS protein co-treated with triphenyl phosphate analog] results in increased lipid droplet formation], in 3T3-L1 Cells (PMID 28437481)
- 2-chloro-5-nitrobenzanilide promotes the reaction [[1-Methyl-3-isobutylxanthine co-treated with INS protein co-treated with triphenyl phosphate] results in increased lipid droplet formation], in 3T3-L1 Cells (PMID 28437481)
- 2-chloro-5-nitrobenzanilide inhibits the reaction [[triphenyl phosphate affects lipid metabolic process] which results in increased secretion of Cholesterol], in Placenta, Trophoblasts, Cell Line, Tumor, Extracellular Fluid (PMID 38450882)
- 2-chloro-5-nitrobenzanilide inhibits the reaction [[triphenyl phosphate affects lipid metabolic process] which results in increased secretion of Cholesterol, HDL], in Placenta, Trophoblasts, Cell Line, Tumor, Extracellular Fluid (PMID 38450882)
- 2-chloro-5-nitrobenzanilide inhibits the reaction [[triphenyl phosphate affects lipid metabolic process] which results in increased secretion of Cholesterol, LDL], in Placenta, Trophoblasts, Cell Line, Tumor, Extracellular Fluid (PMID 38450882)
- 2-chloro-5-nitrobenzanilide inhibits the reaction [Cannabidiol inhibits the reaction [Lipopolysaccharides results in increased mitochondrial DNA replication]], in Mouth, Keratinocytes, Mitochondria (PMID 34269108)
- 2-chloro-5-nitrobenzanilide promotes the reaction [[tetrabromobisphenol A co-treated with tetrachlorodian] results in increased negative regulation of cell population proliferation], in Hep G2 Cells (PMID 35734227)
- [2-chloro-5-nitrobenzanilide results in increased susceptibility to [tetrabromobisphenol A co-treated with tetrachlorodian]] which results in increased negative regulation of cell population proliferation, in Hep G2 Cells (PMID 35734227)
- [2-chloro-5-nitrobenzanilide results in increased susceptibility to tetrabromobisphenol A] which results in increased negative regulation of cell population proliferation, in Hep G2 Cells (PMID 35734227)
- [2-chloro-5-nitrobenzanilide results in increased susceptibility to tetrachlorodian] which results in increased negative regulation of cell population proliferation, in Hep G2 Cells (PMID 35734227)
- [tetrabromobisphenol A results in increased susceptibility to 2-chloro-5-nitrobenzanilide] which results in increased negative regulation of cell population proliferation, in Hep G2 Cells (PMID 35734227)
- [tetrachlorodian results in increased susceptibility to 2-chloro-5-nitrobenzanilide] which results in increased negative regulation of cell population proliferation, in Hep G2 Cells (PMID 35734227)
- 2-chloro-5-nitrobenzanilide inhibits the reaction [3-oxo-29-noroleana-1,9(11),12-trien-2,20-dicarbonitrile results in increased negative regulation of mitotic cell cycle], in Liver, Cell Line, Tumor (PMID 28834734)
- 2-chloro-5-nitrobenzanilide results in increased negative regulation of response to drug, in Colon, Fibroblasts, Cell Line (PMID 29408570)
- [2-chloro-5-nitrobenzanilide results in increased negative regulation of response to drug] which results in decreased susceptibility to Berberine, in Colon, Fibroblasts, Cell Line (PMID 29408570)
- [tetrachlorodian results in increased susceptibility to 2-chloro-5-nitrobenzanilide] which results in increased neutral lipid biosynthetic process, in Hep G2 Cells (PMID 35734227)
- 2-chloro-5-nitrobenzanilide inhibits the reaction [Emodin results in increased positive regulation of apoptotic process], in Kidney Tubules, Proximal, Epithelial Cells, Cell Line (PMID 25448808)
- 2-chloro-5-nitrobenzanilide inhibits the reaction [[Dexamethasone co-treated with Rosiglitazone co-treated with 1-Methyl-3-isobutylxanthine co-treated with INS protein] results in increased positive regulation of lipid storage], in Subcutaneous Fat, Stem Cells, Cells, Cultured (PMID 29782964)
- 2-chloro-5-nitrobenzanilide inhibits the reaction [[[15-deoxyprostaglandin J2 results in increased activity of PPARG protein] which results in decreased expression of SOD2 protein] which results in increased positive regulation of reactive oxygen species biosynthetic process], in Breast, Cell Line, Tumor (PMID 23964924)
- 2-chloro-5-nitrobenzanilide inhibits the reaction [Emodin results in increased positive regulation of release of cytochrome c from mitochondria], in Kidney Tubules, Proximal, Epithelial Cells, Cell Line (PMID 25448808)
- [[tetrabromobisphenol A co-treated with tetrachlorodian] results in increased positive regulation of response to drug] which results in increased susceptibility to 2-chloro-5-nitrobenzanilide, in Hep G2 Cells (PMID 35734227)
- 2-chloro-5-nitrobenzanilide inhibits the reaction [mono-(2-ethylhexyl)phthalate results in decreased positive regulation of trophoblast cell migration], in Trophoblasts, Cell Line, Transformed (PMID 28416457)
- 2-chloro-5-nitrobenzanilide inhibits the reaction [2-ethylhexyldiphenylphosphate results in increased progesterone biosynthetic process], in Placenta, Cell Line, Tumor (PMID 28282128)
- 2-chloro-5-nitrobenzanilide inhibits the reaction [triphenyl phosphate results in increased progesterone biosynthetic process], in Placenta, Cell Line, Tumor (PMID 28282128)
- 2-chloro-5-nitrobenzanilide inhibits the reaction [triphenyl phosphate results in increased progesterone secretion], in Placenta, Trophoblasts, Cell Line, Tumor, Extracellular Fluid (PMID 38450882)
- 2-chloro-5-nitrobenzanilide inhibits the reaction [ciglitazone results in decreased regulation of mitochondrial membrane potential], in Neuroglia, Cell Line, Tumor (PMID 17940898)
- 2-chloro-5-nitrobenzanilide inhibits the reaction [Diethylhexyl Phthalate results in decreased superoxide dismutase activity], in Hepatocytes, Cell Line (PMID 28025108)
- 2-chloro-5-nitrobenzanilide inhibits the reaction [[Rosiglitazone co-treated with INS protein co-treated with 1-Methyl-3-isobutylxanthine co-treated with Glucose] results in increased triglyceride biosynthetic process], in 3T3-L1 Cells (PMID 29127035)
- 2-chloro-5-nitrobenzanilide inhibits the reaction [Doxorubicin results in decreased wound healing, spreading of cells], in Stomach, Cell Line, Tumor (PMID 22992727)
